One subsystem of iS_1188, a genome-scale metabolic model of Shigella flexneri 2a str. 2457T: 15 reactions and 14 genes.

- L-Leucine [periplasm] + Sodium [periplasm] <-> L-Leucine [cytosol] + Sodium [cytosol]. L-leucine transport in via sodium symport, encoded by brnQ.
- H+ [periplasm] + Octadecenoate (n-C18:1) [periplasm] -> H+ [cytosol] + Octadecenoate (n-C18:1) [cytosol]. Octadecenoate transport via proton symport, encoded by vacJ.
- Glycine betaine [periplasm] + H+ [periplasm] <-> Glycine betaine [cytosol] + H+ [cytosol]. Glycine betaine transport via proton symport (periplasm), encoded by proP.
- H+ [periplasm] + Hexadecanoate (n-C16:0) [periplasm] -> H+ [cytosol] + Hexadecanoate (n-C16:0) [cytosol]. Hexadecanoate transport via proton symport, encoded by fadL.
- 4-Hydroxy-L-threonine [extracellular space] <-> 4-Hydroxy-L-threonine [periplasm]. 4-hydroxy-L-threonine transport, encoded by phoE or ompN or ompC.
- 1-deoxy-D-xylulose [extracellular space] <-> 1-deoxy-D-xylulose [periplasm]. 1-deoxy-d-xyluose transport, encoded by phoE or ompN or ompC.
- Chitobiose [periplasm] + Phosphoenolpyruvate [cytosol] -> Chitobiose-6-phosphate [cytosol] + Pyruvate [cytosol]. Chitobiose transport via PTS, encoded by celC and celA and chbC and ptsH and ptsI. Closed in the default model.
- H+ [extracellular space] + Myo-Inositol [extracellular space] <-> H+ [cytosol] + Myo-Inositol [cytosol]. Inositol transport in via proton symport, no gene assigned.
- N Ribosylnicotinamide [periplasm] -> N Ribosylnicotinamide [cytosol]. Nicotinamide riboside transport, encoded by pnuC.
- H+ [periplasm] + Octadecanoate (n-C18:0) [periplasm] -> H+ [cytosol] + Octadecanoate (n-C18:0) [cytosol]. Octadecanoate transport via proton symport, encoded by vacJ.
- L-gulonate [extracellular space] <-> L-gulonate [periplasm]. L-gulonate transport, encoded by phoE or ompN or ompC.
- H+ [periplasm] + Tetradecanoate (n-C14:0) [periplasm] -> H+ [cytosol] + Tetradecanoate (n-C14:0) [cytosol]. Tetradecanoate transport via proton symport, encoded by yfdC.
- Dodecanoate (n-C12:0) [periplasm] + H+ [periplasm] -> Dodecanoate (n-C12:0) [cytosol] + H+ [cytosol]. Dodecanoate transport via proton symport, encoded by yfdC.
- H+ [periplasm] + Myo-Inositol [periplasm] -> H+ [cytosol] + Myo-Inositol [cytosol]. Myo-inositol transport, no gene assigned.
- Tricarballylate [extracellular space] -> Tricarballylate [periplasm]. Tricarballylate transport into periplasm, no gene assigned.

Genes: brnQ, vacJ, proP, fadL, phoE, ompN, ompC, celC, celA, chbC, ptsH, ptsI, pnuC, yfdC

Subsystem: Transport